MNXR135172: 17beta-Hydroxyandrostan-3-one:(acceptor) delta4-oxidoreductase

Reaction: AH2 + testosterone = A + 17beta-hydroxy-5alpha-androstan-3-one
Not balanced or not checked.
Compounds:
- AH2 (MNXM1102421; seedM:cpd11610)
- testosterone (MNXM1363892; chebi:17347), C19H28O2, charge 0, SMILES C[C@]12CC[C@H]3[C@@H](CCC4=CC(=O)CC[C@@]43C)[C@@H]1CC[C@@H]2O
- A (MNXM35; chebi:13193), H4*, charge 0, SMILES [H][*]([H])([H])[H]
- 17beta-hydroxy-5alpha-androstan-3-one (MNXM730284; chebi:16330), C19H30O2, charge 0, SMILES C[C@]12CCC(=O)C[C@@H]1CC[C@@H]1[C@@H]2CC[C@]2(C)[C@@H](O)CC[C@@H]12
EC numbers: 1.3.99.5 (3-oxo-5alpha-steroid 4-dehydrogenase (acceptor))

The same reaction in each source database:
- ModelSEED rxn06174 (17beta-Hydroxyandrostan-3-one:(acceptor) delta4-oxidoreductase; R02497): Androstanolone + A = Testosterone + AH2
